RHEA:44148: L-lysine = D-beta-lysine

Participants:
- L-lysine [L-lysinium(1+)]: CHEBI:32551; formula C6H15N2O2, charge 1; SMILES [NH3+]CCCC[C@H]([NH3+])C(=O)[O-]
- D-beta-lysine [(3R)-3,6-diammoniohexanoate(1+)]: CHEBI:84138; formula C6H15N2O2, charge 1; SMILES [NH3+]CCC[C@@H]([NH3+])CC(=O)[O-]
Reaction SMILES (left to right): [NH3+]CCCC[C@H]([NH3+])C(=O)[O-]>>[NH3+]CCC[C@@H]([NH3+])CC(=O)[O-]
Status: approved, chemically balanced.
Cross-references: EcoCyc RXN0-5192; MetaCyc RXN0-5192

Enzymes curated in Swiss-Prot (5 proteins, 5 organisms):
- Escherichia coli (strain K12): epmB, L-lysine 2,3-aminomutase (P39280; experimental; PMID:17042480)
- Buchnera aphidicola subsp. Baizongia pistaciae (strain Bp): epmB, L-lysine 2,3-aminomutase (Q89B32)
- Buchnera aphidicola subsp. Schizaphis graminum (strain Sg): epmB, L-lysine 2,3-aminomutase (Q44634)
- Haemophilus influenzae (strain ATCC 51907 / DSM 11121 / KW20 / Rd): epmB, L-lysine 2,3-aminomutase (P44641)
- Salmonella typhimurium (strain LT2 / SGSC1412 / ATCC 700720): epmB, L-lysine 2,3-aminomutase (Q8ZKB8)

Literature: PMID:17042480
